N-acetyl-L-gamma-glutamyl phosphate(3-) (Homo sapiens): relations recorded in Recon X
Pathway Commons derived these pairs by rule from the database's reactions. Any PMIDs belong to those reactions, and may not test the pair.

N-acetyl-L-gamma-glutamyl phosphate(3-) is used to produce 2-acetamido-5-oxopentanoate.